Organisms with evidence: Homo sapiens, Arabidopsis thaliana, Saccharomyces cerevisiae
Source: MetaCyc
The source copy stores no step order; order and directions below are inferred from shared metabolites.

Reactions in order:
1. (R)-4'-phosphopantothenate + L-cysteine + ATP => H+ + (R)-4'-phosphopantothenoyl-L-cysteine + diphosphate + AMP (EC 6.3.2.51)
   enzyme: phosphopantothenate--cysteine ligase (ATP) [Homo sapiens], encoded by PPCS (Q9HAB8)
   enzyme: phosphopantothenoylcysteine synthetase [Arabidopsis thaliana], encoded by PPCS1 (At1g12350)
   enzyme: phosphopantothenate-cysteine ligase [Saccharomyces cerevisiae], encoded by CAB2 (YIL083C)
   follows step 2
2. (R)-4'-phosphopantothenoyl-L-cysteine + H2O + H+ => cysteamine + (R)-4'-phosphopantothenate + CO2 (EC 3.5.1.-)
   no enzyme is linked to this step in the database
3. oxygen + cysteamine => H+ + hypotaurine (EC 1.13.11.19)
   enzyme: cysteamine dioxygenase [Homo sapiens], encoded by ADO (Q96SZ5)
4. hypotaurine + oxygen + NADPH + H+ => taurine + NADP+ + H2O (EC 1.14.13.8)
   enzyme: hypotaurine monooxygenase, gene not recorded

Genes (4): PPCS, PPCS1, CAB2, ADO

Pathway name: taurine biosynthesis II

Identifier: PWY-7850
Synonyms: cysteamine pathway
Pathway class: Taurine Biosynthesis
Expected taxonomic range: Bacteria; Mammalia
